RAM1
Saccharomyces cerevisiae S288C, Gene Ontology annotations (SGD)

Regulator gene: S000002248, protein farnesyltransferase

Targets (1):
- SKT5 (P34226), Skt5p: target of protein farnesyltransferase activity, direct assay, PMID 17142567; target of protein farnesyltransferase activity, mutant phenotype, PMID 17142567
